Protoporphyrin-IX biosynthesis in Xylella fastidiosa (strain M12)

Class: Porphyrin-containing compound metabolism

Sub-pathway: 5-aminolevulinate from L-glutamyl-tRNA(Glu)
Step 1 of 2: Glutamyl-tRNA reductase, gene hemA (Xfasm12_2211), UniProt B0U5Z2, EC 1.2.1.70
  (S)-4-amino-5-oxopentanoate + tRNA(Glu) + NADP(+) = L-glutamyl-tRNA(Glu) + NADPH + H(+) [RHEA:12344]
  Function: Catalyzes the NADPH-dependent reduction of glutamyl-tRNA(Glu) to glutamate 1-semialdehyde (GSA).
  Evidence for the pathway: by sequence model
Step 2 of 2: Glutamate-1-semialdehyde 2,1-aminomutase, gene hemL (Xfasm12_1325), UniProt B0U328, EC 5.4.3.8
  (S)-4-amino-5-oxopentanoate = 5-aminolevulinate [RHEA:14265]
  Cofactors: pyridoxal 5'-phosphate
  Location: Cytoplasm
  Evidence for the pathway: by sequence model

Sub-pathway: coproporphyrinogen-III from 5-aminolevulinate
Step 2 of 4: Porphobilinogen deaminase, gene hemC (Xfasm12_1258), UniProt B0U2W8, EC 2.5.1.61
  4 porphobilinogen + H2O = hydroxymethylbilane + 4 NH4(+) [RHEA:13185]
  Cofactors: dipyrromethane
  Evidence for the pathway: by sequence model
Step 4 of 4: Uroporphyrinogen decarboxylase, gene hemE (Xfasm12_0689), UniProt B0U6C5, EC 4.1.1.37
  uroporphyrinogen III + 4 H(+) = coproporphyrinogen III + 4 CO2 [RHEA:19865]
  Location: Cytoplasm
  Function: Catalyzes the decarboxylation of four acetate groups of uroporphyrinogen-III to yield coproporphyrinogen-III.
  Evidence for the pathway: by sequence model

Sub-pathway: protoporphyrinogen-IX from coproporphyrinogen-III (O2 route)
Step 1 of 1: Oxygen-dependent coproporphyrinogen-III oxidase, gene hemF (Xfasm12_0017), UniProt B0U1G5, EC 1.3.3.3
  coproporphyrinogen III + O2 + 2 H(+) = protoporphyrinogen IX + 2 CO2 + 2 H2O [RHEA:18257]
  Cofactors: a divalent metal cation
  Location: Cytoplasm
  Evidence for the pathway: by sequence model
